# NDRG1
Type: protein
Organism: Homo sapiens
Identifier: Q92597
Protein name: Protein NDRG1

Curated causal relations that act on it:
- SGK1 (Serine/threonine-protein kinase Sgk1) up-regulates NDRG1 by phosphorylation at Thr356 (GTRSRSHtSEGTRSR), Thr346 (GTRSRSHtSEGTRSR), Thr366 (GTRSRSHtSEGAHLD).
  Evidence (PMID 18787837; Homo sapiens): Transient expression of active (sgk1-s422d) and inactive (sgk1-k127a) sgk1 mutants confirmed that activating sgk1 stimulates ndrg1-thr(346/356/366) phosphorylation. dexamethasone (0.2 mum) acutely activated sgk1 and the peak of this response (2-3 h) coincided with the induction of g (na), and both responses were pi3k-dependent. While these data suggest that sgk1 might mediate the rise in g (na), transient expression of the inactive sgk1-k127a mutant did not affect the hormonal induction of g (na) but did suppress the activation of sgk1.
- PTEN (Phosphatidylinositol 3,4,5-trisphosphate 3-phosphatase and dual-specificity protein phosphatase PTEN) increases the expression of NDRG1 by transcriptional regulation (indirect).
  Evidence (PMID 11494141; Homo sapiens): Defects in PTEN, a tumor suppressor, have been found in cancers arising in a variety of human tissues. To elucidate the tumor-suppressive function of this gene, we have been analysing expression profiles of cancer cells after introduction of exogenous PTEN. Those experiments identified 99 candidate genes that were transcriptionally transactivated. Among them, we report here the further analyses of eight genes, EGR2/Krox-20, BPOZ, APS, HCLS1/HS1, DUSP1/MKP1, NDRG1/Drg1/RTP, NFIL3/E4BP4, and a novel gene (PINK1, PTEN-induced putative kinase).
- TP53 (Cellular tumor antigen p53) increases the expression of NDRG1 by transcriptional regulation (indirect).
  Evidence (PMID 15377670; Homo sapiens): We isolated a p53-regulated gene named ndrg1 (n-myc down-regulated gene 1). Its expression is induced by dna damage in a p53-dependent fashion.
- YBX1 (Y-box-binding protein 1) increases the expression of NDRG1 by transcriptional regulation (indirect).
  Evidence (PMID 17072343; Homo sapiens): YB-1 knockdown by siRNA upregulated 344 genes, including MDR1, thymidylate synthetase, S100 calcium binding protein and cyclin B, and downregulated 534 genes, including CXCR4, N-myc downstream regulated gene 1, E-cadherin and phospholipase C.
- PIM1 (Serine/threonine-protein kinase pim-1) down-regulates the activity of NDRG1 by phosphorylation at Ser330 (LMRSRTAsGSSVTSL).
  Evidence (PMID 33398037; Homo sapiens): Collectively, we find that PIM1 expression leads to increased levels of NDRG1 pS330, and PIM1 dependent NDRG1 phosphorylation decreases NDRG1 protein stability. NDRG1 is phosphorylated by PIM1 at serine 330 (pS330), and the level of NDRG1 pS330 is associated higher grade prostate tumors.
- SGK1 (Serine/threonine-protein kinase Sgk1) down-regulates NDRG1 by phosphorylation at Ser330 (LMRSRTAsGSSVTSL).
  Evidence (PMID 20416281; Homo sapiens): Ndrg1/cap43 is phosphorylated at serine/threonine sites in its c-terminal domain by serum- and glucocorticoid-regulated kinase 1 (sgk1). we further introduced mutations at the serine and threonine sites at 328 [t328a], 330 [s330a] and 346 [t346a], which are susceptible to phosphorylation by sgk1, and also constructed double mutants [t328a, s330a], [t328a, t346a] and [s330a, t346a]. Expression of all these mutants, with the exception of [s330a, t346a], suppressed the production of cxc chemokine to similar levels as their wild-type counterpart.
- SGK3 (Serine/threonine-protein kinase Sgk3) down-regulates the activity of NDRG1 by phosphorylation.
  Evidence (PMID 25458846; Homo sapiens): It has been shown that SGK3 phosphorylation of NDRG1 primes for subsequent phosphorylation by GSK-3beta. Since NDRG1 is a direct SGK substrate, this correlation suggests that SGK3 activation and signaling may modulate NDRG1 degradation.